A compound

## Properties
Formula: C66H103N17O16S
Exact mass: 1421.7489
Mol weight: 1422.6933
Sequence: 0 Ile  1 Cys  2 Leu  3 D-Glu  4 Ile  5 Lys  6 D-Orn  7 Ile 8 D-Phe  9 His  10 D-Asp  11 Asn  (Cyclization: 5-11)
Type: NRP
Organism: Bacillus licheniformis
Gene: 0-4 bacA [UP:O68006]; 5-6 bacB [UP:O68007]; 7-11 bacC [UP:O68008]

## Pathways
Nonribosomal peptide structures (map01054)

## Classification
Compounds with biological roles > Antibiotics > Polyketides and nonribosomal peptides > Non-ribosomal peptides

Name of this compound: Bacitracin A
KEGG compound C15482

## Cross-references
CAS: 22601-59-8
PubChem: 17396476
ChEBI: 35862
NIKKAJI: J201.471H
